Reaction: [N-acetylglucosamine-N-acetylmuramoyl-L-alanyl-D-glutamyl-L-lysyl-D-alanyl-D-alanine]2 diphospho-undecaprenyl (MNXM10536) + di-trans,octa-cis-undecaprenyl diphosphate (MNXM1364683) + H(+) (MNXM1) = 2 di-trans,octa-cis-undecaprenyl diphospho-[N-acetyl-alpha-D-glucosaminyl-(1->4)]-N-acetyl-alpha-D-muramoyl-L-alanyl-D-glutamyl-meso-2,6-diaminopimeloyl-D-alanyl-D-alanine (MNXM1370101)
Mass and charge balanced.
Compounds:
- [N-acetylglucosamine-N-acetylmuramoyl-L-alanyl-D-glutamyl-L-lysyl-D-alanyl-D-alanine]2 diphospho-undecaprenyl (MNXM10536; seedM:cpd23308), C135H214N16O49P2, charge -6, SMILES CC(=O)N[C@H]1[C@H](O[C@H]2[C@H](O[C@H](C)C(=O)N[C@@H](C)C(=O)N[C@H](CCC(=O)N[C@@H](CCC[C@@H]([NH3+])C(=O)[O-])C(=O)N[C@H](C)C(=O)N[C@H](C)C(=O)[O-])C(=O)[O-])[C@@H](NC(C)=O)[C@@H](OP(=O)([O-])OP(=O)([O-])OC/C=C(/C)CC/C=C(/C)CC/C=C(/C)CC/C=C(/C)CC/C=C(/C)CC/C=C(/C)CC/C=C(/C)CC/C=C(/C)CC/C=C(\C)CC/C=C(\C)CCC=C(C)C)O[C@@H]2CO)O[C@H](CO)[C@@H](O[C@H]2O[C@H](CO)[C@@H](O[C@@H]3O[C@H](CO)[C@@H](O)[C@H](O)[C@H]3NC(C)=O)[C@H](O[C@H](C)C(=O)N[C@@H](C)C(=O)N[C@H](CCC(=O)N[C@@H](CCC[C@@H]([NH3+])C(=O)[O-])C(=O)N[C@H](C)C(=O)N[C@H](C)C(=O)[O-])C(=O)[O-])[C@H]2NC(C)=O)[C@@H]1O
- di-trans,octa-cis-undecaprenyl diphosphate (MNXM1364683; chebi:58405), C55H89O7P2, charge -3, SMILES CC(C)=CCC/C(C)=C/CC/C(C)=C/CC/C(C)=C\CC/C(C)=C\CC/C(C)=C\CC/C(C)=C\CC/C(C)=C\CC/C(C)=C\CC/C(C)=C\CC/C(C)=C\COP(=O)([O-])OP(=O)([O-])[O-]
- H(+) (MNXM1; mnx:PROTON), H, charge 1, SMILES [H+]
- di-trans,octa-cis-undecaprenyl diphospho-[N-acetyl-alpha-D-glucosaminyl-(1->4)]-N-acetyl-alpha-D-muramoyl-L-alanyl-D-glutamyl-meso-2,6-diaminopimeloyl-D-alanyl-D-alanine (MNXM1370101; chebi:61388), C95H152N8O28P2, charge -4, SMILES CC(=O)N[C@H]1[C@H](O[C@H]2[C@H](O[C@H](C)C(=O)N[C@@H](C)C(=O)N[C@H](CCC(=O)N[C@@H](CCC[C@@H]([NH3+])C(=O)[O-])C(=O)N[C@H](C)C(=O)N[C@H](C)C(=O)[O-])C(=O)[O-])[C@@H](NC(C)=O)[C@@H](OP(=O)([O-])OP(=O)([O-])OC/C=C(/C)CC/C=C(/C)CC/C=C(/C)CC/C=C(/C)CC/C=C(/C)CC/C=C(/C)CC/C=C(/C)CC/C=C(/C)CC/C=C(\C)CC/C=C(\C)CCC=C(C)C)O[C@@H]2CO)O[C@H](CO)[C@@H](O)[C@@H]1O

The same reaction in each source database:
- ModelSEED: 2 GlcNAc-(1->4)-MurNAc-pentapeptide-diphosphoundecaprenol = Bactoprenyl diphosphate + [N-acetylglucosamine-N-acetylmuramoyl-L-alanyl-D-glutamyl-L-lysyl-D-alanyl-D-alanine]2 diphospho-undecaprenyl

Names: peptidoglycan glycosyltransferase; PG-II; RXN0-5405.c; [poly-N-acetyl-D-glucosaminyl-(1->4)-(N-acetyl-D-muramoylpentapeptide)]-diphosphoundecaprenol:[N-acetyl-D-glucosaminyl-(1->4)-N-acetyl-D-muramoylpentapeptide]-diphosphoundecaprenol disaccharidetransferase; bactoprenyldiphospho-N-acetylmuramoyl-(N-acetyl-D-glucosaminyl)-pentapeptide:peptidoglycan N-acetylmuramoyl-N-acetyl-D-glucosaminyltransferase; penicillin binding protein (3 or 1B); peptidoglycan transglycosylase; undecaprenyldiphospho-(N-acetyl-D-glucosaminyl-(1->4)-N-acetyl-D-muramoylpentapeptide):undecaprenyldiphospho-(N-acetyl-D-glucosaminyl-(1->4)-N-acetyl-D-muramoylpentapeptide) disaccharidetransferase; RXN0-5405.p
EC numbers: 2.4.1.129 (Transferred entry: 2.4.99.28)
Source identifiers: ModelSEED rxn26334, ModelSEED rxn26335
MetaNetX MNXR177700
